DPF3: pathway-derived functional interactions
Reactome functional interaction network. Organism: Homo sapiens.

DPF3 acts on [catalysis] H3-3A, H3C1, H3C15, H4C1.
DPF3 is functionally linked, without direction, to [same complex, shared input] ACTB, ACTL6A, ACTL6B, ARID1A, ARID1B, BCL11A, BCL11B, BCL7A, BCL7B, BCL7C, C19ORF84, CHD3, CHD4, DNMT3A, DNMT3L, HDAC1, HDAC2, MBD3, MITF, MTA1, MTA2, MTA3, PIWIL4, RBBP4, RBBP7, SMARCA2, SMARCA4, SMARCB1, SMARCC1, SMARCC2, SMARCD1, SMARCD3, SMARCE1, SPOCD1, SS18, SS18L1.
DPF3 is functionally linked, without direction, to [same complex] SMARCD2.
DPF3 is functionally linked, without direction, to [same reaction] IRF4, USF1.
DPF3 is functionally linked, without direction, to [shared input] DPF2, PHF10.